A compound

[Properties]
  Formula: C20H10O2
  Exact mass: 282.0681
  Mol weight: 282.29

[Pathways]
  Chemical carcinogenesis - reactive oxygen species (map05208)

Name of this compound: Benzo[a]pyrene-7,8-dione
KEGG compound C22356
Also called: B[a]P-7,8-dione

[Cross-references]
  CAS: 65199-11-3
  PubChem: 497619716
